Ortholog: protein CREG
KEGG ortholog K25476
Symbol: CREG

Functional classification
- KEGG Orthology (KO) > Not Included in Pathway or Brite > Unclassified: signaling and cellular processes > Signaling proteins

Genes in model organisms
- Homo sapiens (human): CREG2, CREG1
- Mus musculus (house mouse): Creg2, Creg1
- Drosophila melanogaster (fruit fly): CREG
- Arabidopsis thaliana (thale cress): AT2G04690
- Rattus norvegicus (rat): Creg1, Creg2
- Danio rerio (zebrafish): creg2, creg1
- Oryza sativa japonica (Japanese rice): 4340612

References
- Veal E et al. A cellular repressor of E1A-stimulated genes that inhibits activation by E2F. Mol Cell Biol 18:5032-41 (1998) PMID:9710587
- Kunita R et al. Identification and characterization of novel members of the CREG family, putative secreted glycoproteins expressed specifically in brain. Genomics 80:456-60 (2002) PMID:12408961
